Organism: Homo sapiens
Source: DIANA-TarBase

Experimentally supported targets (8):
ATP5F1A, GOLPH3, HERC1, HEXA, NDST1, RGMB, SRCAP, TARDBP

microRNA: hsa-miR-551a
